Organism: Bos taurus
Source: iPTMnet
Note: the organism is that of the substrates

Substrates (phosphorylation sites) (1):
- CREB1 (cAMP responsive element binding protein 1): S117 (UniProt); PMID 11752053

Enzyme: RPS6KA3
